Candidate Homo sapiens genes, from OCR of the figure and alias matching: HLA-DRB1, TH, AGA, TES

Caption: Ingenuity pathway analysis (IPA) and enriched pathways for differentially expressed genes after Hypobaric Hypoxia treatment. A Differentially, expressed genes due to hypobaric hypoxia. Enriched pathways from the IPA results include cancer, immunity and lipid metabolism. B Regulation network obtained from the IPA results. C Detail of HMGB1 related pathway in the IPA results. Several immune response-related genes, such IL-1R, MAPK and ERK, are involved in the regulation of hypobaric hypoxia
Paper: Profiles of transcriptome and metabolic pathways after hypobaric hypoxia exposure. Jin Xu, et al. Proteome Sci. 2022;20:16. PMC9508752, F3
Pathway figure: Profiles of transcriptome and metabolic pathways after hypobaric hypoxia exposure
